Fatty acid biosynthesis in Acidothermus cellulolyticus (strain ATCC 43068 / DSM 8971 / 11B)

Class: Lipid metabolism

Member: Acyl carrier protein, gene acpP (Acel_0876), UniProt A0LT89
  Location: Cytoplasm
  Function: Carrier of the growing fatty acid chain in fatty acid biosynthesis.
  Evidence for the pathway: by sequence model
